Equation: (2-aminoethyl)phosphonate + 2-oxoglutarate + O2 = (1R)-(2-amino-1-hydroxyethyl)phosphonate + succinate + CO2
Left side:
- (2-aminoethyl)phosphonate [(2-aminoethyl)phosphonic acid zwitterion]: CHEBI:57418; formula C2H8NO3P, charge 0; SMILES [NH3+]CCP(=O)([O-])O
- 2-oxoglutarate [2-oxoglutarate(2−)]: CHEBI:16810; formula C5H4O5, charge -2; SMILES O=C([O-])CCC(=O)C(=O)[O-]
- O2 [dioxygen]: CHEBI:15379; formula O2, charge 0; SMILES O=O
Right side:
- (1R)-(2-amino-1-hydroxyethyl)phosphonate: CHEBI:141612; formula C2H8NO4P, charge 0; SMILES [NH3+]C[C@H](O)P(=O)([O-])O
- succinate [succinate(2−)]: CHEBI:30031; formula C4H4O4, charge -2; SMILES O=C([O-])CCC(=O)[O-]
- CO2 [carbon dioxide]: CHEBI:16526; formula CO2, charge 0; SMILES O=C=O
Reaction SMILES (left to right): [NH3+]CCP(=O)([O-])O.O=C([O-])CCC(=O)C(=O)[O-].O=O>>[NH3+]C[C@H](O)P(=O)([O-])O.O=C([O-])CCC(=O)[O-].O=C=O
Status: approved, chemically balanced.

Enzymes curated in Swiss-Prot (1 proteins, 1 organisms):
- Uncultured bacterium HF130_AEPn_1: phnY (D0E8I4; experimental; PMID:22564006)

Literature: PMID:22564006

Enzyme classification: EC 1.14.11.46, 2-aminoethylphosphonate dioxygenase
Cross-references: MetaCyc RXN-15311; KEGG R10724
Rhea entry RHEA:41440.
